MYM-type ZF
Organism: Homo sapiens
Source: Lambert2018, binding domain

Members (6):
ZMYM1, ZMYM2, ZMYM3, ZMYM4, ZMYM5, ZMYM6